IQSEC1: pathway-derived functional interactions
Reactome functional interaction network. Organism: Homo sapiens.

IQSEC1 acts on [activation] ARF6.
IQSEC1 is functionally linked, without direction, to [same complex, shared input] EGF, EGFR.